MNXR148302: unspecific monooxygenase

Reaction: formaldehyde (MNXM1364673) + morphine (MNXM169484) + [Oxidized NADPH---hemoprotein reductase] (MNXM729103) + H2O (WATER) = [Reduced NADPH---hemoprotein reductase] (MNXM728239) + codeine (MNXM729654) + O2 (MNXM735438)
Not balanced or not checked.
Compounds:
- formaldehyde (MNXM1364673; chebi:16842), CH2O, charge 0, SMILES [H]C([H])=O
- morphine (MNXM169484; chebi:58097), C17H20NO3, charge 1, SMILES C[NH+]1CC[C@]23C4=C5C=CC(O)=C4O[C@H]2[C@@H](O)C=C[C@H]3[C@H]1C5
- [Oxidized NADPH---hemoprotein reductase] (MNXM729103; keggC:C03161)
- H2O (WATER; mnx:WATER), H2O, charge 0, SMILES [H]O[H]
- [Reduced NADPH---hemoprotein reductase] (MNXM728239; keggC:C03024)
- codeine (MNXM729654; chebi:57871), C18H22NO3, charge 1, SMILES COC1=CC=C2C[C@@H]3[C@@H]4C=C[C@H](O)[C@@H]5OC1=C2[C@]45CC[NH+]3C
- O2 (MNXM735438; chebi:15379), O2, charge 0, SMILES O=O
EC numbers: 1.14.14.1 (unspecific monooxygenase)

The same reaction in each source database:
- KEGG R03697: Morphine + [Oxidized NADPH---hemoprotein reductase] + Formaldehyde + H2O <=> Codeine + [Reduced NADPH---hemoprotein reductase] + Oxygen
